A compound

## Properties
  Formula: C16H24NO5
  Exact mass: 310.1654
  Mol weight: 310.36

## Reactions
  this compound + H2O <=> Sinapate + Choline (R02381, EC 3.1.1.49)
  D-Glucose + this compound <=> 1-O-Sinapoyl-beta-D-glucose + Choline (R03075, EC 2.3.1.91)

## Pathways
  Phenylpropanoid biosynthesis (map00940)
  Biosynthesis of secondary metabolites (map01110)

## Classification
  Phytochemical compounds > Phenylpropanoids > Monolignols > Sinapate derivatives

The compound described above: Sinapine
KEGG compound C00933
Also called: Sinapoylcholine

## Cross-references
  CAS: 18696-26-9
  PubChem: 4185
  ChEBI: 16353
  KNApSAcK: C00002777
  J-GLOBAL: J7.403I
